a cis-keto-C60-meroacyl-[acp] (cpd28384) in ModelSEED biochemistry

formula C74H140N3O10PR2S, charge 0; SMILES *[NH2+][C@@H](COP(=O)([O-])OCC(C)(C)[C@@H](O)C(=O)NCCC(=O)NCCSC(=O)CCCCCCCCCCCCCCCCCCCC1CC1CCCCCCCCCCCCCCCCC(=O)C(C)CCCCCCCCCCCCCCCCCC)C(*)=O

Synonyms: cis-21-CP-39-keto-40-Me-C60-ACPs

MetaCyc cis-21-CP-39-keto-40-Me-C60-ACPs

Formed in:
- a cis-delta21-39-hydroxy-40-methyl-C59:1-[acp] <=> a cis-keto-C60-meroacyl-[acp] (rxn26636, EC 2.1.1.-)
- S-Adenosyl-L-methionine + a cis-delta21-39-oxo-40-methyl-C59:1-[acp] <=> S-Adenosyl-homocysteine + H+ + a cis-keto-C60-meroacyl-[acp] (rxn46662)
Consumed in:
- ATP + a cis-keto-C60-meroacyl-[acp] <=> ADP + Phosphate + ACP + CPD1G-360 (rxn26651, EC 2.3.1.86)
- H2O + ATP + a cis-keto-C60-meroacyl-[acp] <=> PPi + ACP + CPD1G-360 (rxn44603)